carotenoid 1,2-hydratase
KEGG ortholog K09844
Symbol: crtC
EC: 4.2.1.131

[Reactions catalysed]
  gamma-Carotene + H2O <=> 1'-Hydroxy-gamma-carotene (R07516)
  Lycopene + H2O <=> 1-Hydroxy-1,2-dihydrolycopene (R07519)
  Anhydrorhodovibrin + H2O <=> Rhodovibrin (R07522)
  3,4-Dihydroanhydrorhodovibrin + H2O <=> 3',4'-Dihydrorhodovibrin (R07528)
  all-trans-Neurosporene + H2O <=> Chloroxanthin (R07532)
  Spheroidene + H2O <=> Hydroxyspheroidene (R07536)
  Spheroidenone + H2O <=> Hydroxyspheroidenone (R07539)
  Chlorobactene + H2O <=> Hydroxychlorobactene (R07543)
  1,1'-Dihydroxylycopene <=> 1-Hydroxy-1,2-dihydrolycopene + H2O (R09790)

[Pathways]
  Carotenoid biosynthesis (map00906)
  Metabolic pathways (map01100)
  Biosynthesis of secondary metabolites (map01110)

[Modules]
  Spirilloxanthin biosynthesis, bacteria, lycopene => spirilloxanthin (M01039)
  Okenone biosynthesis, bacteria, lycopene => okenone (M01043)

[Functional classification]
  Enzymes > 4. Lyases > 4.2  Carbon-oxygen lyases > 4.2.1  Hydro-lyases > 4.2.1.131  carotenoid 1,2-hydratase

[References]
  Lang HP et al. Complete DNA sequence, specific Tn5 insertion map, and gene assignment of the carotenoid biosynthesis pathway of Rhodobacter sphaeroides. J Bacteriol 177:2064-73 (1995) PMID:7721699
